Mechanisms linking U34-enzymes to melanoma cell survival and resistance to targeted therapy
Wobble uridine tRNA modification: a new vulnerability of refractory melanoma. Francesca Rapino, et al. Mol Cell Oncol. 2018;5(6):e1513725. PMC6276846, F1

Mechanisms linking U34-enzymes to melanoma cell survival and resistance to targeted therapy. Wobble uridine tRNA modifying enzymes (U34-enzymes) are upregulated in malignant melanoma following activation of the Phosphoinositide-3-Kinase (PI3K) signalling pathway through a direct, mTOR Complex 2 (mTORC2)-dependent mechanism. U34-enzymes promote mRNA translation of Hypoxia-induced factor 1-alpha (HIF1α) in a codon-dependent manner to sustain high levels of HIF1α and maintain a glycolytic metabolism, which confers resistance toward MAPK-based therapy.

Candidate Homo sapiens genes, from OCR of the figure and alias matching: MTOR, PIK3R6, PIK3R4, PIK3CA, RICTOR, MAPKAP1, PIK3R3, PIK3R5, MLST8, PIK3CD, PIK3CG, PIK3CB
